Organism: Homo sapiens
Source: DisGeNet, disease

Members (83):
1. ADM, AGER, AGT, AIF1, ALOX12, ALOX5, AVP, BDKRB1, BDKRB2, CACNA1H, CACNA2D1, CALCA, CAMK2A, CARTPT, CCKBR, CCL2, CNR1, CNR2, COMT, CRHR1, CSK, CXCL8, DRD3, EDN1, FOS, GAL, GDNF, GFAP, GRIN1, GRIN2B, HMGB1, HOXD1, HTR2A, IGF1, IL10, IL1A, IL1B, IL1RN, IL6, INSR, ITGA2, KNG1, MAPK1, MAPK3, MAPK7, MAPK8, MAPK9, MC1R, MMP3, MPZ
2. NGF, NOS1, NOS2, NTF3, OPRM1, P2RX2, P2RX3, PDYN, PNOC, PRKCE, PRKCG, PRKCZ, PROK2, PROKR1, PTGER1, PTGS1, PTGS2, PTHLH, RAF1, SCN10A, SCN11A, SLC12A5, SPARC, SYN2, TAC1, TACR1, THBD, TNF, TNFRSF11B, TRPA1, TRPV1, TRPV4, VIP

Category: Hyperalgesia, Secondary